WDCP (chromosome 2 open reading frame 44)
Signalling relations curated in SPIKE. Organism: Homo sapiens.

- Interacts with: MED31 (Y2H) [PMID 16169070, 17145710]; RUVBL1 (IP) [PMID 17353931]; RAB35 (Y2H) [PMID 16169070, 17145710]; RUVBL2 (Y2H) [PMID 17145710, 17353931]; HCK (Y2H) [PMID 17145710]